Preliminary scheme of the cercosporin biosynthetic pathway consisting of 12 clustered genes
Cercospora beticola: The intoxicating lifestyle of the leaf spot pathogen of sugar beet. Lorena I. Rangel, et al. Mol Plant Pathol. 2020 Aug;21(8):1020-1041. PMC7368123, F3

(a) Preliminary scheme of the cercosporin biosynthetic pathway consisting of 12 clustered genes. The polyketide synthase CTB1 forms nor‐toralactone, which is processed to cercoquinone C by CTB3 methyltransferase (CTB3‐MT) and monooxygenase (CTB3‐MO). Further processing of this cercosporin intermediate might be mediated by CTB2, CTB6, CTB11, and CTB12 to yield the cercosporin intermediate displayed in the square brackets, which has not been directly observed but is rather logically inferred. CTB5 and CTB7 are hypothesized to prime the cercosporin molecule for methylenedioxy bridge formation by CTB9 and CTB10. (b) Beticolin structures and isoforms. Beticolins are structurally related but can differ by residues (R) and isoforms (ortho‐, epi‐ortho‐, or para‐beticolin). Beticolins that carry the same residues are able to transform into each other by switching isomery. For example, ortho‐beticolin B2 can transform into the epi‐ortho‐beticolin B6 or para‐beticolin B1 based on the position of the oxygen and chlorine atoms
